10 reactions in ModelSEED biochemistry, ordered through shared intermediates.

1. rxn00216 | ATP:D-glucose 6-phosphotransferase | ATP + D-Glucose <=> ADP + H+ + D-glucose-6-phosphate | EC 2.7.1.1, 2.7.1.2; dG'0 -3.3 +/- 0.3 kcal/mol (openTECR)
2. rxn00704 | alpha-D-Glucose 1-phosphate 1,6-phosphomutase | Glucose-1-phosphate <=> D-glucose-6-phosphate | EC 5.4.2.2, 5.4.2.5; dG'0 -1.7 +/- 0.6 kcal/mol (openTECR)
3. rxn19864 | glycogen phosphorylase | Phosphate + Glycogens <=> Glucose-1-phosphate + CPD0-971 | EC 2.4.1.1
4. rxn20583 | phosphoglucose mutase | Glucose-1-phosphate <=> alpha-D-Glucose 6-phosphate | EC 5.4.2.2; dG'0 -1.7 +/- 0.6 kcal/mol (openTECR)
5. rxn01169 | ATP:beta-D-glucose 6-phosphotransferase | ATP + beta-D-Glucose <=> ADP + H+ + beta-D-Glucose 6-phosphate | EC 2.7.1.1, 2.7.1.2; dG'0 -3.3 +/- 0.3 kcal/mol (openTECR)
6. rxn19167 | Disproportionating enzyme | Maltose + Amylotriose <=> beta-D-Glucose + Maltotetraose | EC 2.4.1.25; dG'0 0.1 +/- 0.7 kcal/mol (eQuilibrator)
7. rxn26127 | maltodextrin phosphorylase | Phosphate + Maltotetraose <=> Glucose-1-phosphate + Amylotriose | EC 2.4.1.1; dG'0 0.7 +/- 0.5 kcal/mol (eQuilibrator)
8. rxn26128 | RXN0-5183.c | H2O + Amylotriose <=> Maltose + alpha-D-Glucose | EC 3.2.1.20
9. rxn25316 | maltodextrin phosphorylase | Phosphate + CPD0-1027 <=> Glucose-1-phosphate | EC 2.4.1.1
10. rxn26125 | RXN0-5146.c | H2O + CPD0-971 <=> Maltotetraose + CPD0-1027 | EC 3.2.1.196, 3.2.1.33

The MetaCyc pathway above is glycogen degradation I.
Classes: Glycogen Degradation; Polysaccharide Degradation; Polymeric Compound Degradation; Carbohydrate Degradation; Degradation/Utilization/Assimilation